# cuf2 regulon

Organism: Schizosaccharomyces pombe
Source: Gene Ontology annotations (PomBase)

Activated targets (1):
- mfr1 (SPBC1198.12), ubiquitin ligase Mfr1: target of DNA-binding transcription activator activity, RNA polymerase II-specific, experiment, during or as part of meiosis II cell cycle phase, positive regulation of transcription by RNA polymerase II, PMID 23628763

Regulator gene: SPCC584.02, Cu metalloregulatory transcription factor Cuf2
